# Acidic phospholipase A2 Ts-A5 (UniProt P0DJP7, HMDBP14593); also called svPLA2, CTs-A5, Phosphatidylcholine 2-acylhydrolase

Organism: Trimeresurus stejnegeri
EC: 3.1.1.4
Specific function: Snake venom phospholipase A2 (PLA2) that shows a moderate inhibition of ADP-induced human platelet aggregation when tested on platelet rich plasma. Exhibits high hydrolytic activities and prefers the anionic micelles (dPPC with deoxycholate) to the zwitterionic micelles (dPPC with Triton X-100). PLA2 catalyzes the calcium-dependent hydrolysis of the 2-acyl groups in 3-sn-phosphoglycerides.

## Associated metabolites
Triton X-100

## Gene Ontology
Biological process: lipid catabolic process
Cellular component: extracellular region
Molecular function: metal ion binding; phospholipase A2 activity; toxin activity; phospholipase A2 activity (consuming 1,2-dipalmitoylphosphatidylcholine); phospholipase A2 activity consuming 1,2-dioleoylphosphatidylethanolamine)

## References
PMID 12959640